levan fructotransferase (DFA-IV-forming)
EC 4.2.2.16
Class: Lyases > Carbon-oxygen lyases > Acting on polysaccharides
Systematic name: (2->6)-beta-D-fructan lyase (di-beta-D-fructofuranose-2,6':2',6-dianhydride-forming)
Also called: 2,6-beta-D-fructan D-fructosyl-D-fructosyltransferase (forming di-beta-D-fructofuranose 2,6':2',6-dianhydride); levan fructotransferase; 2,6-beta-D-fructan lyase (di-beta-D-fructofuranose-2,6':2',6-dianhydride-forming)

## Reaction
* Produces di-beta-D-fructofuranose 2,6':2',6-dianhydride (DFA IV) by successively eliminating the diminishing (2->6)-beta-D-fructan (levan) chain from the terminal D-fructosyl-D-fructosyl disaccharide

## Comment
* This enzyme, like EC 4.2.2.17 [inulin fructotransferase (DFA-I-forming)] and EC 4.2.2.18 [inulin fructotransferase (DFA-III-forming)] eliminates the fructan chain from the terminal disaccharide leaving a difructose dianhydride. These enzymes have long been known as fructotransferases, so this is retained in the accepted name. Since the transfer is intramolecular, the reaction is an elimination and, hence, the enzyme is a lyase, belonging in EC 4.

## History
* EC 4.2.2.16 created 2004

## References
* Song K et al. Characteristics of levan fructotransferase from Arthrobacter ureafaciens K2032 and difructose anhydride IV formation from levan. Enzyme Microb Technol 27:212-218 (2000) PMID:10899545
* Jang KH et al. Levan fructotransferase from Arthrobacter oxydans J17-21 catalyzes the formation of the di-D-fructose dianhydride IV from levan. J Agric Food Chem 51:2632-6 (2003) PMID:12696949
* Saito K and Tomita F. Difructose anhydrides: their mass-production and physiological functions. Biosci Biotechnol Biochem 64:1321-7 (2000) PMID:10945246
